WDR91 (Homo sapiens): relations recorded in Comparative Toxicogenomics Database
Pathway Commons computed the links between genes from records about chemicals. Many just mean that two genes share a chemical or a treatment in the cited papers.

WDR91 has its expression controlled by TGFB1 [PMID 30165855].
WDR91 is affected by 17beta-estradiol [PMID 30165855]; 2,2',4,4'-Tetrabromodiphenyl ether [PMID 31675489]; 2,4,6-tribromophenol [PMID 31675489]; 2,4-dibromophenyl 2,4,6-tribromophenyl ether [PMID 31675489]; 3,3',5,5'-tetrabromobisphenol A [PMID 31675489]; FR900359 [PMID 37730182]; N(alpha)-methyl-L-tryptophan [PMID 31054353]; benzene [PMID 19162166]; bisphenol A [PMID 17989879, 31675489]; cisplatin [PMID 27594783]; decabromodiphenyl ether [PMID 31675489]; ivermectin [PMID 32959892].